Curated chemical-gene interactions, Comparative Toxicogenomics Database
Organism: Mus musculus

Effects on cell and tissue processes:
- [Dronabinol affects lipid metabolic process] which results in increased abundance of the compound, in Cerebral Cortex (PMID 29408467)

Compound: glycine linoleamide (MeSH C050349)
